Gene cluster studied by experiment.
Organism: Bifidobacterium animalis
Genome: AF441242.1, 771-5247
Loci: scrT-scrP-scrR
Evidence: clone and expression, genes induced in presence of substrate, enzyme activity assay
PMID: 12513973

Genes in order:

scrT, 771-2072 (-): transporter, TC 2.A.1.2.93
scrP, 2441-3961 (-): CAZyme, GH13_18
scrR, 4267-5247 (+): transcription factor, LacI,DBD-SUPERFAMILY + 0036955

This is starch degradation locus of Bifidobacterium animalis (PUL0455).